Type: synthetic organic, approved drug

Targets:
- DAT [SLC6A3] (inhibitor, inhibition; pIC50 5.5; human; PMID 29891587)
- DAT [SLC6A3] (inhibitor, inhibition; pKi 4.8; human; PMID 29891587)
- NET [SLC6A2] (inhibitor, inhibition; pIC50 5.4; human; PMID 29891587)
- NET [SLC6A2] (inhibitor, inhibition; pKi 5.4; human; PMID 29891587)

Ligand: solriamfetol